A KEGG ortholog group

## Pathways
O-Antigen repeat unit biosynthesis (map00542)

## Functional classification
KEGG Orthology (KO) > Brite Hierarchies > Protein families: metabolism > Lipopolysaccharide biosynthesis proteins
Enzymes > 2. Transferases > 2.4  Glycosyltransferases > 2.4.1  Hexosyltransferases > 2.4.1.306  UDP-GalNAc:alpha-D-GalNAc-diphosphoundecaprenol alpha-1,3-N-acetylgalactosaminyltransferase
Lipopolysaccharide biosynthesis proteins > O-antigen repeat unit

This ortholog is O86/O127-antigen biosynthesis alpha-1,3-N-acetylgalactosaminyltransferase.
KEGG ortholog K21365
Symbol: wbnH, wbiN
EC: 2.4.1.306

## Cross-references
COG: COG0438
CAZy: GT4

## References
Yi W et al. Escherichia coli O86 O-antigen biosynthetic gene cluster and stepwise enzymatic synthesis of human blood group B antigen tetrasaccharide. J Am Chem Soc 127:2040-1 (2005) PMID:15713070 [wbnH]
Yi W et al. The wbnH gene of Escherichia coli O86:H2 encodes an alpha-1,3-N-acetylgalactosaminyl transferase involved in the O-repeating unit biosynthesis. Biochem Biophys Res Commun 344:631-9 (2006) doi:10.1016/j.bbrc.2006.03.181
